Signalling family: CD48 signalling
Organism: Mus musculus
Source: CellChatDB v2

Ligand -> receptor pairs (+ joins subunits):
Cd48 -> Cd244a (cell-cell contact; PMID 26697006)

Ligand-side genes: Cd48 (CD48 antigen)
Receptor genes: Cd244a